MNXR118949: reaction in the MetaNetX namespace

Reaction: alpha-L-sorbopyranose = keto-L-sorbose
Mass and charge balanced.
Compounds:
- alpha-L-sorbopyranose (MNXM1364097; chebi:10295), C6H12O6, charge 0, SMILES OC[C@@]1(O)OC[C@H](O)[C@@H](O)[C@@H]1O
- keto-L-sorbose (MNXM59041; chebi:13172), C6H12O6, charge 0, SMILES O=C(CO)[C@@H](O)[C@H](O)[C@@H](O)CO

The same reaction in each source database:
- MetaCyc RXN-14811: keto-L-sorbose <=> L-sorbopyranose
- ModelSEED rxn45690: keto-L-sorbose = L-Sorbose
